MNXR108213: D-pinitol:NADP+ oxidoreductase

Reaction: H(+) + 2D-5-O-methyl-2,3,5/4,6-pentahydroxycyclohexanone + NADPH = NADP(+) + 5D-5-O-methyl-chiro-inositol
Mass and charge balanced.
Compounds:
- H(+) (MNXM1; mnx:PROTON), H, charge 1, SMILES [H+]
- 2D-5-O-methyl-2,3,5/4,6-pentahydroxycyclohexanone (MNXM2075; chebi:16058), C7H12O6, charge 0, SMILES CO[C@H]1[C@H](O)[C@@H](O)[C@@H](O)C(=O)[C@@H]1O
- NADPH (MNXM738702; chebi:57783), C21H26N7O17P3, charge -4, SMILES NC(=O)C1=CN([C@@H]2O[C@H](COP(=O)([O-])OP(=O)([O-])OC[C@H]3O[C@@H](N4C=NC5=C4N=CN=C5N)[C@H](OP(=O)([O-])[O-])[C@@H]3O)[C@@H](O)[C@H]2O)C=CC1
- NADP(+) (MNXM5; chebi:58349), C21H25N7O17P3, charge -3, SMILES NC(=O)C1=CC=C[N+]([C@@H]2O[C@H](COP(=O)([O-])OP(=O)([O-])OC[C@H]3O[C@@H](N4C=NC5=C4N=CN=C5N)[C@H](OP(=O)([O-])[O-])[C@@H]3O)[C@@H](O)[C@H]2O)=C1
- 5D-5-O-methyl-chiro-inositol (MNXM733659; chebi:28548), C7H14O6, charge 0, SMILES CO[C@H]1[C@H](O)[C@@H](O)[C@@H](O)[C@H](O)[C@@H]1O
EC numbers: 1.1.1.142 (D-pinitol dehydrogenase)

The same reaction in each source database:
- KEGG R03498 (D-pinitol:NADP+ oxidoreductase): D-Pinitol + NADP+ <=> 2D-5-O-Methyl-2,3,5/4,6-pentahydroxycyclohexanone + NADPH + H+
- MetaCyc D-PINITOL-DEHYDROGENASE-RXN: D-pinitol + NADP+ <=> 2D-5-O-methyl-2,3,5/4,6-pentahydroxycyclohexanone + NADPH + H+
- Rhea 20437: 5D-5-O-methyl-chiro-inositol + NADP(+) = 2D-5-O-methyl-2,3,5/4,6-pentahydroxycyclohexanone + NADPH + H(+)
- ModelSEED rxn02501 (D-pinitol:NADP+ oxidoreductase; 1D-3-O-methyl-chiro-inositol:NADP+ oxidoreductase; 5D-5-O-methyl-chiro-inositol:NADP+ oxidoreductase; D-pinitol dehydrogenase; R03498): NADP + D-Pinitol = NADPH + H+ + D-5-O-Methyl-2,3,5/4,6-pentahydroxycyclohexanone
